probable sodium:alanine symporter (PA2533)

Organism: Pseudomonas aeruginosa PAO1
Location: Cytoplasmic Membrane
General function: alanine transport, sodium ion transport
Specific function: alanine:sodium symporter activity

Reactions:
Na+[periplasm] + L-alanine[periplasm] => Na+[cytosol] + L-alanine[cytosol]

Gene Ontology:
Component: membrane
Function: alanine:sodium symporter activity
Process: alanine transport; sodium ion transport